Protein: BRCA1 (BRCA1 DNA repair associated)
Species: Homo sapiens
Database: PhosphoSitePlus regulatory sites
Protein type: EC 6.3.2.-; Nuclear receptor co-regulator; Transcription, coactivator/corepressor; Tumor suppressor; UBIQUITIN LIGASE; Ubiquitin conjugating system; Ubiquitin ligase
UniProt: P38398

Modified sites with a known effect (20):
- S114 phosphorylation: FAKKENNsPEHLKDE | function: molecular association, regulation; intracellular localization | process: DNA repair, induced | protein binding: PIN1 (induced); RAD51 (induced) | PMID 31270457
- K119 sumoylation: NNSPEHLkDEVSIIQ | function: molecular association, regulation; enzymatic activity, induced | process: DNA repair, induced | PMID 20016594
- S308 phosphorylation: KAEFCNKsKQPGLAR | process: cell cycle regulation | note: mitotic microtubule assembly | PMID 26831064
- T509 phosphorylation: LKRKRRPtSGLHPED | function: intracellular localization | process: transcription, induced | PMID 17428466
- S632 phosphorylation: LVVSRNLsPPNCTEL | process: transcription, altered | note: inhibits transcription by interfering with DNA-binding ability of BRCA1 | PMID 17334399
- S694 phosphorylation: QTSKRHDsDTFPELK | function: protein stabilization | PMID 20085797
- S988 phosphorylation: PPLFPIKsFVKTKCK | function: activity, induced; intracellular localization | process: carcinogenesis, induced; DNA repair, induced; apoptosis, inhibited | PMID 10724175; 12427729; 14701743; 18987440; 33397362
- S1143 phosphorylation: PMGSSHAsQVCSETP | function: intracellular localization | note: S1143 and S1280 phosphorylation contributes to BRCA1 recruitment to MMTS-induced foci. | PMID 17531442
- S1164 phosphorylation: GEIKEDTsFAENDIK | function: intracellular localization | process: DNA repair, induced | note: important for foci formation following DSB | PMID 26745677
- S1189 phosphorylation: QKGELSRsPSPFTHT | function: molecular association, regulation; intracellular localization | process: cell growth, induced | protein binding: ATM (induced) | PMID 10550055; 19683496; 21706030
- S1191 phosphorylation: GELSRSPsPFTHTHL | function: protein stabilization; molecular association, regulation; intracellular localization | process: cell growth, induced; DNA repair, inhibited | protein binding: PIN1 (induced) | PMID 19683496; 21706030; 32193285
- S1280 phosphorylation: QVILAKAsQEHHLSE | function: intracellular localization | note: S1143 and S1280 phosphorylation contributes to BRCA1 recruitment to MMTS-induced foci. | PMID 17531442
- S1387 phosphorylation: EDCSGLSsQSDILTT | process: cell cycle regulation; DNA repair, altered | PMID 12183412; 25939603; 26320175; 34301763
- T1394 phosphorylation: SQSDILTtQQRDTMQ | process: cell cycle regulation; carcinogenesis, altered; DNA repair, altered | PMID 34301763
- S1423 phosphorylation: AVLEQHGsQPSNSYP | function: molecular association, regulation; phosphorylation | process: cell cycle regulation; DNA repair, altered | protein binding: ATM (induced) | PMID 10550055; 11313470; 12183412; 15159397; 25939603; 26320175; 34301763
- S1457 phosphorylation: SEKAVLTsQKSSEYP | function: molecular association, regulation | process: cell cycle regulation; DNA repair, altered | protein binding: ATM (induced) | note: prolong mitosis and induce mitotic aberrations | PMID 10550055; 26320175
- S1497 phosphorylation: EPGVERSsPSKCPSL | function: molecular association, regulation; intracellular localization | process: cell growth, induced | protein binding: ATM (induced) | PMID 10550055; 19683496; 21706030
- S1524 phosphorylation: LQNRNYPsQEELIKV | function: molecular association, regulation; ubiquitination; phosphorylation | process: cell cycle regulation; carcinogenesis, induced; DNA repair, induced; DNA repair, altered; transcription, induced | protein binding: ATM (induced); claspin (induced) | note: inhibits TOP2B ubiquitination | PMID 10550055; 12183412; 15096610; 15159397; 26320175; 33568520; 34610268
- S1542 phosphorylation: EEQQLEEsGPHDLTE | function: molecular association, regulation | protein binding: ATM (induced) | PMID 10550055
- Y1552 phosphorylation: HDLTETSyLPRQDLE | function: protein stabilization | PMID 29156836
